Causal activity model. Organism: Homo sapiens.

1. signaling receptor complex adaptor activity, enabled by G-protein beta/gamma-subunit complex (made of GNB3, GNGT2) [GO_REF:0000024]
   input: OPN1MW [GO_REF:0000024]; GNAT2 [GO_REF:0000024]
   occurs in: photoreceptor outer segment membrane (part of retinal cone cell) [GO_REF:0000024]
   part of: transducin-mediated opsin signaling pathway (part of visual perception) [GO_REF:0000024]
   directly positively regulates (+) step 2 (OPN1MW G protein-coupled photoreceptor activity) [GO_REF:0000024]
2. G protein-coupled photoreceptor activity, enabled by OPN1MW [GO_REF:0000024]
   input: GNAT2 [GO_REF:0000024]
   occurs in: cone photoreceptor disc membrane (part of retinal cone cell) [PMID 20579627]
   part of: transducin-mediated opsin signaling pathway (part of absorption of visible light (part of visual perception)) [GO_REF:0000024]
   small-molecule activator (+): all-trans-retinal
   directly positively regulates (+) step 3 (GNAT2 G protein activity) [PMID 31097585]
3. G protein activity, enabled by GNAT2 [PMID 12077706]
   occurs in: cone photoreceptor disc membrane (part of retinal cone cell) [PMID 2534964]
   part of: transducin-mediated opsin signaling pathway (part of visual perception) [PMID 12077706]

Gene products: GNAT2, GNB3, GNGT2, OPN1MW

Model: Cone opsin(OPN1MW)-transducin coupling (Gb3/Gg8 adaptor)_Visual Perception (Human)
Created with GO AI HUB.